Ligand: Wisp2
Organism: Mus musculus

Receptors in cell-cell communication lists:
Ar (Androgen receptor): listed by NicheNet v1; predicted
Igf1r (Insulin-like growth factor 1 receptor): listed by NicheNet v1; predicted